Reaction: S-adenosyl-L-homocysteine (MNXM1102167) + o-methylhippuric acid (MNXM35291) = S-adenosyl-L-methionine (MNXM1363767) + N-benzoylglycine (MNXM1577)
Mass and charge balanced.
Compounds:
- S-adenosyl-L-homocysteine (MNXM1102167; chebi:57856), C14H20N6O5S, charge 0, SMILES NC1=NC=NC2=C1N=CN2[C@@H]1O[C@H](CSCC[C@H]([NH3+])C(=O)[O-])[C@@H](O)[C@H]1O
- o-methylhippuric acid (MNXM35291; chebi:68455), C10H11NO3, charge 0, SMILES CC1=C(C(=O)NCC(=O)O)C=CC=C1
- S-adenosyl-L-methionine (MNXM1363767; chebi:59789), C15H23N6O5S, charge 1, SMILES C[S+](CC[C@H]([NH3+])C(=O)[O-])C[C@H]1O[C@@H](N2C=NC3=C2N=CN=C3N)[C@H](O)[C@@H]1O
- N-benzoylglycine (MNXM1577; chebi:606565), C9H8NO3, charge -1, SMILES O=C([O-])CNC(=O)C1=CC=CC=C1

The same reaction in each source database:
- BiGG: S-Adenosyl-L-homocysteine + H+ + O-methylhippurate = S-Adenosyl-L-methionine + N-Benzoylglycine
- VMH: S-Adenosyl-L-methionine + N-benzoylglycinate => h + S-Adenosyl-L-homocysteine + 2-Methylhippuric acid

Names: Catechol O-Methyltransferase

Source identifiers: BiGG RE2127C, VMH RE2127C
MetaNetX MNXR103614
